Curated chemical-gene interactions, Comparative Toxicogenomics Database
Organism: Rattus norvegicus

Interactions in context:
- the compound binds to and results in decreased activity of NPY1R protein (PMID 16714086)

Compound: Trifluoroacetic Acid (MeSH D014269)
